NR3C1: pathway-derived functional interactions
Reactome functional interaction network. Organism: Homo sapiens.

- NR3C1 acts on [activation] PIK3CA, PIK3R1.
- NR3C1 acts on [expression control] ACIN1, ADRA1B, AJUBA, ANAPC2, ANKRD1, ANXA2, ARRB1, ASXL1, AURKA, AXL, BANP, BBC3, BCL2L1, BCL2L2, BCL3, BCL9L, BHLHE40, C5AR1, CALD1, CCDC124, CCL20, CCN5, CDK12, CENPU, CIDEC, CSF3, CSNK1D, CXXC1, CYCS, DCAF11, DDIT4, DUSP1, DVL2, E2F6, EHMT1, ERF, FGF18, FOSL2, GIP, GPRC5A, GRAMD4, GTF2H3, H2AC4, H3C1, H4C1, HDAC7, HES1, HES7, HIF3A, HIP1, HNRNPL, ID1, IL27, IRAK3, IRF2BPL, JPH2, JUNB, KANSL3, KAT7, KLF9, LTBR, MED29, MFSD2A, MKKS, NEDD8, NEDD9, NFKBIA, NIBAN2, NOL3, NPY4R, PAF1, PARD6B, PAX8, PCK2, PDLIM1, PER1, PLEC, PMF1, PRMT5, PTPRJ, RABEP1, RAPGEF3, RARA, RASSF4, RHOB, RHOBTB2, RNF130, RXRB, S100A10, SIK1, SKIL, SMARCD2, SOX15, SSNA1, SSU72, SUDS3, TCIM, TNFRSF1A, TRIAP1, TRIB1, TXNRD1, YWHAQ, ZNF335, ZNF341, ZNF579, ZNF595, ZNF624, ZNF718, ZNF740, ZNF823.
- NR3C1 acts on and is acted on by [activation, expression control, same complex, same reaction, shared input] SMAD3.
- NR3C1 acts on and is acted on by [activation] MAPK3.
- NR3C1 acts on and is inhibited (-) by [activation, inhibition] AKT1, INS.
- NR3C1 inhibits (-) [inhibition, same complex, same reaction, shared input] EP300.
- NR3C1 inhibits (-) [inhibition, same complex, shared input] SMARCA4, SMARCC1, SMARCC2, SMARCD1.
- NR3C1 inhibits (-) and is acted on by [activation, expression control, inhibition, same complex, shared input] NFKB1.
- NR3C1 inhibits (-) and is acted on by [activation, expression control, inhibition] CREB1.
- NR3C1 inhibits (-) and is acted on by [activation, inhibition, same complex, same reaction, shared input] CREBBP, FOS, JUN.
- NR3C1 inhibits (-) and is acted on by [activation, inhibition, same complex, shared input] TP53.
- NR3C1 inhibits (-) and is acted on by [activation, inhibition] CBFB, ESR1, GATA3, MAPK8, NFATC1, PBX1, POU1F1, POU2F1, PPARGC1A, RUNX2, TBP, TWIST1.
- NR3C1 is acted on by [activation, expression control, inhibition] NR4A1.
- NR3C1 is acted on by [activation, inhibition, same complex, shared input] RELA.
- NR3C1 is acted on by [activation, predicted, same complex, shared input] NCOA3.
- NR3C1 is acted on by [activation, same complex, same reaction, shared input] SMAD4.
- NR3C1 is acted on by [activation, same complex, shared input] KAT2B, NCOA2, TRIP6.
- NR3C1 is acted on by [activation] ACTR10, ACTR1A, CAPZA1, CAPZA2, CAPZA3, CAPZB, CARM1, CDK5, CDK5R1, DCTN1, DCTN2, DCTN3, DCTN4, DCTN5, DCTN6, DKFZP761C0417, DYNC1H1, DYNC1I1, DYNC1I2, DYNC1LI1, DYNC1LI2, DYNLL1, DYNLL2, ESRRA, GSK3B, MAPK1, MAPK10, MAPK11, MAPK14, MAPK9, MEF2C, RXRA, SUMO2.
- NR3C1 is acted on by [catalysis, shared input] SUMO1, UBE2I.
- NR3C1 is acted on by [expression control, same reaction] HIF1A, SPI1.
- NR3C1 is acted on by [expression control] GATA2, NFIC, RAD21, SP1, TFAP2A.
- NR3C1 is functionally linked, without direction, to [same complex, same reaction, shared input] EPAS1, FOXO1.
- NR3C1 is functionally linked, without direction, to [same complex, same reaction] ACTB.
- NR3C1 is functionally linked, without direction, to [same complex, shared input] AR, ARID1A, ATF2, BDP1, BRF1, FKBP4, GTF3C1, GTF3C3, GTF3C4, GTF3C5, HDAC2, HDAC6, HSP90AA1, HSP90AB1, IRF-1, IRF2, IRF3, IRF7, MED1, NCOA1, NCOR1, NCOR2, PELP1, PPP5C, PRKACA, PRKACB, PRKACG, PTGES3, SFN.
- NR3C1 is functionally linked, without direction, to [same complex] FKBP5, GTF2A1, GTF2B, GTF3A, POLR2.
- NR3C1 is functionally linked, without direction, to [same reaction] FOXA2, FOXA3, FOXO3, HDAC1, PPARGC1B, SMAD2, STAT1.
- NR3C1 is functionally linked, without direction, to [shared input] NR3C2, PGR.